A compound

[Properties]
  Formula: C15H20O5
  Exact mass: 280.1311
  Mol weight: 280.32

[Reactions]
  8'-Hydroxyabscisate <=> this compound (R07576)
  this compound <=> Dihydrophaseic acid (R07577)

[Pathways]
  Carotenoid biosynthesis (map00906)

[Classification]
  Phytochemical compounds > Terpenoids > Sesquiterpenoids (C15) > Others

The compound described above: Phaseic acid
KEGG compound C09707

[Cross-references]
  CAS: 24394-14-7
  PubChem: 11896
  KNApSAcK: C00003170
  NIKKAJI: J55.601G
